Protein: Slc23a2 (solute carrier family 23 (nucleobase transporters), member 2)
Species: Mus musculus
Database: PhosphoSitePlus regulatory sites
Protein type: Membrane protein, integral; Membrane protein, multi-pass; Transporter; Transporter, SLC family
UniProt: Q9EPR4

Modified sites with a known effect (2):
- S403 phosphorylation: YYACARLsCAPPPPI | domain Xan_ur_permease | function: intracellular localization | process: cell differentiation, altered | note: Phosphorylation is required for SLC3A2 localization in plasma membrane, and ascorbic acid uptake. | PMID 17585336
- S640 phosphorylation: KSENSRSsDKDSQAT | function: intracellular localization | process: cell differentiation, altered | note: Phosphorylation is required for SLC3A2 localization in plasma membrane, and ascorbic acid uptake. | PMID 17585336
